SORD (Homo sapiens): relations recorded in KEGG
Pathway Commons derived these pairs by rule from the database's reactions. Any PMIDs belong to those reactions, and may not test the pair.

SORD catalyses a step that follows the step catalysed by GLA.
SORD catalyses a step that precedes the step catalysed by GLA.